RIC8B
Type: protein
Organism: Homo sapiens
Identifier: Q9NVN3
Protein name: Chaperone Ric-8B

Curated causal relations that act on it:
1. GNAL (Guanine nucleotide-binding protein G(olf) subunit alpha) up-regulates the activity of RIC8B by binding.
  Evidence (PMID 33802009; Homo sapiens, HaCaT cell): In the olfactory sensory neurons located in the nasal epithelium, OR activation by odorants or other stimuli can switch on a specific olfactory G-protein (GNAL), which in turn stimulatesand ADCY3 and Ric8b leads to cyclic adenosine monophosphate (cAMP) generation from adenosine triphosphate (ATP)